An enzyme

Reaction:
  a long-chain aldehyde + [protein]-L-cysteine + NADP+ = a [protein]-S-(long-chain fatty acyl)-L-cysteine + NADPH + H+

Reactions in KEGG:
  Long-chain aldehyde + CoA + NADP+ <=> Long-chain acyl-CoA + NADPH + H+ (R02620)
  Long-chain aldehyde + [Protein]-L-cysteine + NADP+ <=> [Protein]-S-(long-chain-acyl)-L-cysteine + NADPH + H+ (R10549)

Substrates:
  long-chain aldehyde; [protein]-L-cysteine; NADP+

Products:
  [protein]-S-(long-chain fatty acyl)-L-cysteine; NADPH; H+

The enzyme described above: long-chain acyl-protein thioester reductase
EC 1.2.1.50
Class: Oxidoreductases > Acting on the aldehyde or oxo group of donors > With NAD+ or NADP+ as acceptor
Systematic name: long-chain-aldehyde:NADP+ oxidoreductase (protein thioester-forming)
Also called: luxC (gene name); acyl-CoA reductase; acyl coenzyme A reductase; long-chain-aldehyde:NADP+ oxidoreductase (acyl-CoA-forming); long-chain-fatty-acyl-CoA reductase

Comment:
  Together with a hydrolase component (EC 3.1.2.2 and EC 3.1.2.14) and a synthetase component (EC 6.2.1.19), this enzyme forms a multienzyme fatty acid reductase complex that produces the long-chain aldehyde substrate of the bacterial luciferase enzyme (EC 1.14.14.3). The enzyme is acylated by receiving an acyl group from EC 6.2.1.19, and catalyses the reduction of the acyl group, releasing the aldehyde product. The enzyme is also able to accept the acyl group from a long-chain acyl-CoA.

Orthologs:
  long-chain-fatty-acyl-CoA reductase (luxC, K03400)

History:
  EC 1.2.1.50 created 1986, modified 2016

References:
  Riendeau D et al. Resolution of the fatty acid reductase from Photobacterium phosphoreum into acyl protein synthetase and acyl-CoA reductase activities. Evidence for an enzyme complex. J Biol Chem 257:6908-15 (1982) PMID:7085612
  Wall L and Meighen EA. Subunit structure of the fatty-acid reductase complex from Photobacterium phosphoreum. Biochemistry 25:4315-4321 (1986)
  Lin JW et al. Nucleotide sequence of the luxC gene encoding fatty acid reductase of the lux operon from Photobacterium leiognathi. Biochem Biophys Res Commun 191:314-8 (1993) PMID:8447834
